EC 2.8.3.3: malonate CoA-transferase (BRENDA)
BRENDA pathways: acetyl CoA biosynthesis
KEGG pathways: beta-Alanine metabolism

Protein:
- Pseudomonas fluorescens, Pseudomonas fluorescens 23 [Hayaishi 1955]
- IAM 1177; Pseudomonas putida, Pseudomonas putida IAM 1177 [Takamura 1981]

Natural substrates and products:
- acetyl-CoA + malonate -> acetate + malonyl-CoA (inducible enzyme); Pseudomonas putida, Pseudomonas putida IAM 1177 [Takamura 1981]

Substrates and products:
- succinyl-CoA or palmityl-CoA cannot replace acetyl-CoA; Pseudomonas putida, Pseudomonas putida IAM 1177 [Takamura 1981]
- acetyl-CoA + malonate -> acetate + malonyl-CoA; Pseudomonas fluorescens, Pseudomonas fluorescens 23 [Hayaishi 1955]
- acetyl-CoA + malonate -> acetate + malonyl-CoA (absolutely dependent on acetyl-CoA); Pseudomonas putida, Pseudomonas putida IAM 1177 [Takamura 1981]
- butyryl-CoA + malonate -> malonyl-CoA + butanoate; Pseudomonas putida [Takamura 1981]
- malonyl-CoA + malonate -> malonyl-CoA + malonate (exchange reaction); Pseudomonas putida [Takamura 1981]
- methylmalonyl-CoA + malonate -> malonyl-CoA + methylmalonate; Pseudomonas putida [Takamura 1981]
- propionyl-CoA + malonate -> malonyl-CoA + propanoate; Pseudomonas putida [Takamura 1981]

Subunits:
- tetramer (1 * 70000 + 1 * 40000 + 2 * 30000, alphabeta1(beta2)2, SDS-PAGE); Pseudomonas putida [Takamura 1981]

Molecular weight:
- 170000 Da (gel filtration); Pseudomonas putida [Takamura 1981]
- 30000 Da (1 * 70000 + 1 * 40000 + 2 * 30000, alphabeta1(beta2)2, SDS-PAGE); Pseudomonas putida [Takamura 1981]
- 40000 Da (1 * 70000 + 1 * 40000 + 2 * 30000, alphabeta1(beta2)2, SDS-PAGE); Pseudomonas putida [Takamura 1981]
- 70000 Da (1 * 70000 + 1 * 40000 + 2 * 30000, alphabeta1(beta2)2, SDS-PAGE); Pseudomonas putida [Takamura 1981]

Temperature optimum:
- 30 °C (assay at); Pseudomonas putida [Takamura 1981]

Purification:
- partial; Pseudomonas putida [Takamura 1981]

References:
[Takamura 1981] Takamura, Y.; Kitayama, Y. Purification and some properties of malonate decarboxylase from Pseudomonas ovalis: an oligomeric enzyme with bifunctional properties (1981), Biochem. Int., 3, 483-491.
[Hayaishi 1955] Hayaishi, O. Enzymatic decarboxylation of malonic acid (1955), J. Biol. Chem., 215, 125-136.